MNXR94858: 2 Isopropylmalate transport diffusion

Reaction: (2S)-2-isopropylmalate [side 1] = (2S)-2-isopropylmalate [side 2]
Mass and charge balanced. Transport between compartments.
Compounds:
- (2S)-2-isopropylmalate (MNXM730929; chebi:1178), C7H10O5, charge -2, SMILES CC(C)[C@@](O)(CC(=O)[O-])C(=O)[O-]

The same reaction in each source database:
- BiGG 3C3HMPt (2 Isopropylmalate transport diffusion): 3-Carboxy-3-hydroxy-4-methylpentanoate [extracellular] = 3-Carboxy-3-hydroxy-4-methylpentanoate [cytosol]
- BiGG 3C3HMPth (3-Carboxy-3-hydroxy-4-methylpentanoate transport, chloroplast): 3-Carboxy-3-hydroxy-4-methylpentanoate [chloroplast] = 3-Carboxy-3-hydroxy-4-methylpentanoate [cytosol]
- BiGG 3C3HMPtm (2 Isopropylmalate transport diffusion mitochondrial): 3-Carboxy-3-hydroxy-4-methylpentanoate [mitochondrion] = 3-Carboxy-3-hydroxy-4-methylpentanoate [cytosol]
- BiGG EX_3c3hmp_e (3 Carboxy 3 hydroxy 4 methylpentanoate exchange): 3-Carboxy-3-hydroxy-4-methylpentanoate [model boundary] = 3-Carboxy-3-hydroxy-4-methylpentanoate [extracellular]
- ModelSEED rxn09801 (Transport of 2-isopropylmalate, mitochondrial; 2-Isopropylmalate transport, diffusion; 3-Carboxy-3-hydroxy-4-methylpentanoate transport; Transport of 2-isopropylmalate; U131): 2-Isopropylmalate [inside] = 2-Isopropylmalate [outside]
- ModelSEED rxn13198 (2-Isopropylmalate transport, diffusion; 3-Carboxy-3-hydroxy-4-methylpentanoate transport; 3C3HMPt; Transport of 2-isopropylmalate): 2-Isopropylmalate [inside] = 2-Isopropylmalate [outside]
- ModelSEED rxn34348 (3-Carboxy-3-hydroxy-4-methylpentanoate transport, chloroplast; 2-Isopropylmalate transport, diffusion; 3-Carboxy-3-hydroxy-4-methylpentanoate transport; R_3C3HMPth; Transport of 2-isopropylmalate): 2-Isopropylmalate [inside] = 2-Isopropylmalate [outside]
